MNXR115570: teichoic-acid-transporting ATPase

Reaction: H(+) [side 1] + a polyisoprenyl-teichoic acid [side 2] + ADP [side 1] + phosphate [side 1] = a polyisoprenyl-teichoic acid [side 1] + ATP [side 1] + H2O [side 1]
Mass and charge balanced. Transport between compartments.
Compounds:
- H(+) (MNXM1; mnx:PROTON), H, charge 1, SMILES [H+]
- a polyisoprenyl-teichoic acid (MNXM21999; metacycM:Teichoic-Acid), C74H121N2O22P3*, charge -3, SMILES [*]OC[C@@H](O)COP(=O)([O-])O[C@H]1[C@H](O)[C@H](NC(C)=O)[C@H](OC2[C@@H](CO)O[C@H](OP(=O)([O-])OP(=O)([O-])OC/C=C(/C)CC/C=C(/C)CC/C=C(/C)CC/C=C(/C)CC/C=C(/C)CC/C=C(/C)CC/C=C(/C)CC/C=C(/C)CC/C=C(\C)CC/C=C(\C)CCC=C(C)C)[C@H](NC(C)=O)[C@H]2O)O[C@@H]1CO
- ADP (MNXM40333; chebi:456216), C10H12N5O10P2, charge -3, SMILES NC1=NC=NC2=C1N=CN2[C@@H]1O[C@H](COP(=O)([O-])OP(=O)([O-])[O-])[C@@H](O)[C@H]1O
- phosphate (MNXM9; chebi:43474), HO4P, charge -2, SMILES [H]OP(=O)([O-])[O-]
- ATP (MNXM3; chebi:30616), C10H12N5O13P3, charge -4, SMILES NC1=NC=NC2=C1N=CN2[C@@H]1O[C@H](COP(=O)([O-])OP(=O)([O-])OP(=O)([O-])[O-])[C@@H](O)[C@H]1O
- H2O (WATER; mnx:WATER), H2O, charge 0, SMILES [H]O[H]
EC numbers: 3.6.3.40 (Transferred entry: 7.5.2.4); 7.5.2.4 (ABC-type teichoic-acid transporter)

The same reaction in each source database:
- MetaCyc 3.6.3.40-RXN: a polyisoprenyl-teichoic acid [inside] + H2O [inside] + ATP [inside] => a polyisoprenyl-teichoic acid [outside] + phosphate [inside] + ADP [inside] + H+ [inside]
- ModelSEED rxn18688 (teichoic-acid-transporting ATPase; 3.6.3.40-RXN.cp; ATP phosphohydrolase (teichoic-acid-exporting)): H2O [inside] + ATP [inside] + Teichoic-Acid [inside] = ADP [inside] + Phosphate [inside] + H+ [inside] + Teichoic-Acid [outside]
